Relations of Homo sapiens ATP2C2 in Comparative Toxicogenomics Database, through Pathway Commons
Gene-to-gene relations here were derived automatically, often by joining two papers through a shared chemical. They need not mean that one gene acts on the other.

ATP2C2 has its expression controlled by NOG [PMID 27188386]; TGFB1 [PMID 30165855].
ATP2C2 is affected by 17beta-estradiol [PMID 30165855]; Aflatoxin B2 alpha [PMID 30157460]; Lactic Acid [PMID 30851411]; aflatoxin B1 [PMID 30157460]; aristolochic acid A [PMID 33212167]; benzo[a]pyrene [PMID 27901495, 30157460]; bisphenol A [PMID 31601247]; dorsomorphin [PMID 27188386]; entinostat [PMID 26272509, 27188386]; formaldehyde [PMID 27905399]; fulvestrant [PMID 31601247]; hydroquinone [PMID 31256213]; methotrexate [PMID 24449571]; panobinostat [PMID 26272509, 27188386]; silicon dioxide [PMID 25895662]; trichostatin A [PMID 24935251]; valproic acid [PMID 23179753, 24383497, 24935251, 26272509, 27188386, 28001369].